Automatic matches of the figure's words to Homo sapiens gene names (unchecked): HAGH

Caption: Mechanism of carbonyl stress and its detoxification with vitamin B6 and glyoxalase. Reactive carbonyl compounds (RCOs), which cause carbonyl stress, are detoxified by degradation into lactic acid and glutathione by glyoxalase enzymes. Glyoxalase 1 and 2 (GLO1 and GLO2) are the rate-limiting enzymes in this metabolic pathway. Inhibition of RCO generation and the Maillard reaction by vitamin B6 results in the suppression of AGE accumulation. This figure is adapted from 2 previous publications, with partial modification.,
Paper: Significance of Measurements of Peripheral Carbonyl Stress Markers in a Cross-sectional and Longitudinal Study in Patients With Acute-stage Schizophrenia. Narimasa Katsuta, et al. Schizophr Bull. 2014 Nov;40(6):1366-1373. PMC4193703, Fig. 1
Pathway figure: Mechanism of carbonyl stress and its detoxification with vitamin B6 and glyoxalase
